AT3G50920, phosphatidic acid phosphatase (PAP2) family protein (Arabidopsis thaliana)

Lipid-related gene in the LIPID MAPS Proteome Database (LMP010545). Gene ID 824256. UniProt F4J220.

Alternate names: phosphatidic acid phosphatase (PAP2) family protein
EC Number: 3.1.3.-
Biophysicochemical Properties: pH dependence: Optimum pH is 7.0. {ECO:0000269 PubMed:17652095};
Disruption Phenotype: No visible phenotype under normal growth conditions. {ECO:0000269 PubMed:17652095}.
Enzyme Regulation: Inhibited by Mg(2+). {ECO:0000269 PubMed:17652095}.
Function: Exhibits phosphatidate phosphatase (PAP) activity in vitro. May play a secondary role as PAP in plastids. {ECO:0000269 PubMed:17652095}.
Similarity: Belongs to the PA-phosphatase related phosphoesterase family. {ECO:0000305}.
Subcellular Location: Plastid, chloroplast inner membrane {ECO:0000305 PubMed:17652095}; Multi-pass membrane protein {ECO:0000305 PubMed:17652095}.
Tissue Specificity: Expressed in root tips, root branch points, cotyledons and leaves. {ECO:0000269 PubMed:17652095}.
BioCyc pathways: triacylglycerol biosynthesis
GO function: phosphatidate phosphatase activity (IDA)
GO process: dephosphorylation (IDA); diacylglycerol biosynthetic process (IDA)
GO component: chloroplast (IDA); integral component of membrane (IEA); plastid inner membrane (IEA)
Domains: Phosphatidic acid phosphatase type 2/haloperoxidase